# BglR regulon

Organism: Thermotoga maritima MSB8
Source: RegPrecise 3
Regulator type: Transcription factor
Regulation mode: repressor
Size: 9 genes in 1 operons
Method: comparative genomics reconstruction; positions are relative to the first gene's start codon

Regulated operons:
- bglR-bglE-bglF-bglG-bglK-bglL-TM0026-bglB-lamA. Site: AATTTCTTTCTGAGGAAGATAGA at -45 (score 6.8). Genes: bglR (TM0032): Cellobiose-responsive regulator of beta-glucosides utilization, ROK family; bglE (TM0031): Beta-glucoside ABC transport system, sugar-binding protein; bglF (TM0030): Beta-glucoside ABC transport system, permease protein 1; bglG (TM0029): Beta-glucoside ABC transport system, permease protein 2; bglK (TM0028): Beta-glucoside ABC transport system, ATP-binding protein 1; bglL (TM0027): Beta-glucoside ABC transport system, ATP-binding protein 2; TM0026: Hypothetical protein TM0026, BglR regulon; bglB (TM0025): Beta-glucosidase (EC 3.2.1.21); lamA (TM0024): Laminarinase (EC 3.2.1.39).

Biological process: Beta-glucosides utilization
Effector: Cellobiose
Regulator family: ROK
Regulator locus tag: TM0032
Regulog: BglR - Thermotogales
